Developmental Lineage of Mammary Gland Luminal Epithelial Cells

Organism: Homo sapiens
Source: Reactome R-HSA-9927418

Parent pathway: Developmental Lineages of the Mammary Gland

Most postnatal mammary gland development originates from unipotent lineage-committed progenitors (luminal progenitor cells and myoepithelial progenitor cells), which are located in the basal epithelium (reviewed in Inman et al. 2015, Edwards and Brennan 2021). Based on the experiments conducted on human mammary organoids, FGF2 and FGF7 are not necessary for the differentiation of luminal epithelial cells, but they are needed for the establishment of proper architecture of mammary ducts (Pasic et al. 2011). Luminal progenitors can commit to either the ductal fate, producing luminal epithelial cells that line the mammary ducts, or to the alveolar fate, producing milk-secreting alveolar cells, with NOTCH and hormone receptor signaling playing critical roles in fate determination, so that hormone receptor positive luminal progenitor cells commit to the luminal epithelial lineage, while hormone receptor negative luminal progenitor cells commit to the alveolar lineage (reviewed in Visvader and Stingl 2014). Single cell omics studies have identified diverse subtypes of luminal progenitor cells, of which hormone receptor positive and negative have been characterized the best although not extensively (reviewed in Visvader and Stingl 2014). In human and mouse mammary glands, a putative common ancestral luminal progenitor that would give rise to hormone receptor negative and positive luminal progenitors (reviewed in Visvader and Stingl 2014) has not been identified, and it is thought that subpopulations of mammary stem cells (MaSCs) commit to either of the two luminal lineages (Hilton et al. 2012, Wang et al. 2017), but an uncommitted luminal progenitor has been described in the cow mammary gland (Perruchot et al. 2016). Both mouse and human luminal progenitor cells display plasticity and can be reprogrammed to a stem-like state by changes in the microenvironment (Shehata et al. 2012, reviewed in Visvader and Stingl 2014). Lineage tracing experiments in mouse suggest that luminal progenitors are the key drivers of mammary gland morphogenesis during puberty and alveologenesis (reviewed in Visvader and Stingl 2014). Expression of luminal, myoepithelial and stem cell markers in human luminal cells appears to be less clear-cut than what has been reported in corresponding mouse mammary cell populations (Arendt et al. 2014), but the hierarchical organization of the luminal cell compartment is similar to the one described in mouse and consists of nonclonogenic luminal cells, and relatively differentiated (EpCAM+CD49f+ALDH-) hormone receptor positive and undifferentiated (EpCAM+CD49f+ALDH+) hormone receptor negative luminal progenitors that express some genes associated with alveolar differentiation (Shehata et al. 2012). Approximately one-quarter of human breast samples may contain an additional luminal progenitor population, characterized by low expression of ERBB3 and low proliferative potential (Shehata et al. 2012), but this rare population has not been reported in other studies of the human mammary gland. Due to their plasticity, the prevalence of human luminal cell markers determined in situ may differ from the prevalence observed when luminal cells are propagated in vitro or in vivo (Shehata et al. 2012, Arendt et al. 2014). Finally, profiles of human luminal progenitor and mature cells likely differ between different breast lobule types (Arendt et al. 2014). A human breast is composed of 11-48 central ducts that radiate outward from the nipple and end in terminal ductal lobular units (TDLUs) (Arendt et al. 2014). Each lobe is composed of heterogeneous lobules at different developmental stages, where Type I lobules are the least developed and Type IV are the most developed and present only during pregnancy and lactation (Arendt et al. 2014).
Evidence (PubMed): 24888586, 25315014, 28329676, 22580007, 23088371, 25758218, 21828273, 27520504, 34295896

Steps, following the curated links (steps without a link are placed after those that make their inputs):

(1) Mammary stem cell produces hormone receptor positive luminal progenitor cell
Colony-forming assays that use mammary stem-like cells (MaSC)/bipotent progenitor cells isolated from normal adult human mammary glands, show that MaSC form mixed colonies which include luminal progenitor cells (Stingl et al. 2005, Raouf et al. 2008, Hilton et al. 2012). For a detailed description of MaSCs/bipotent mammary gland progenitors, please refer to the module Developmental Lineage of Mammary Stem Cells. A small number of basally-located bipotent progenitors/MaSCs in normal adult human mammary glands express progesterone receptor (PGR) (Hilton et al. 2012, Tharmapalan et al. 2025). It has been hypothesized that these PGR+ MaSCs respond to circulating progesterone to expand the luminal progenitor compartment during the luteal phase of the menstrual cycle and during preparation for lactation in pregnancy (Hilton et al. 2012). However, a subsequent study reported that MaSCs express PGR at the mRNA but not protein level (Nguyen et al. 2018). A mouse lineage tracing study showed that PGR+ subpopulation of basally located bipotent progenitors, just like the PGR- subpopulation, gives rise to both mature myoepithelial and mature luminal cells (Tharmapalan et al. 2025), but an earlier study reported that only ESR- luminal progenitors in mouse share the ancestry with myoepithelial progenitors (Wang et al. 2017). In ESR+ luminal progenitors, however, PGR expression is very low, but ESR+ luminal progenitors give rise to mature luminal cells that are also PGR+ (Hilton et al. 2012). Lineage tracing studies in mouse show that luminal progenitor cells that are positive for the cell surface marker PROM1 (also known as CD133) are also ESR+ and negative for the transcription factor SOX9 (Wang et al. 2017). These PROM1+ESR+ luminal progenitors give rise exclusively to ESR-positive mature luminal cells (Wang et al. 2017). ESR-positive luminal progenitors might be derived from the SOX9- subpopulation of MaSCs (Wang et al. 2017). A mouse study showed that the cell surface glycoprotein MCAM (also known as MUC18 or CD146) maintains the ESR-positive luminal progenitor state, which is dependent on MCAM-mediated inhibition of CK2 and STAT3 signaling (Balcioglu et al. 2024). In contrast, in human mammary gland MCAM is expressed at a low level in hormone receptor positive mature luminal cells, is expressed at a high level in hormone receptor negative luminal progenitor cells, but is not specific for the luminal compartment (Isberg et al. 2019).
Markers or hormone receptor positive luminal progenitors are listed in the table below (in the table, "No" means that the marker is not listed for the specified cell type while "N/A" means that the specified cell type is not annoted in the cited external marker database).
Table of markers of hormone receptor-positive mammary luminal progenitor cells.Marker (protein/RNA)Literature ReferenceCellMarker database – RNA/Protein (Hu et al. 2022, no distinction made between hormone receptor positive and negative luminal progenitors)PanglaoDB – RNA (Franzén et al. 2019)CD24 (protein, RNA)Bachelard-Cascales et al. 2010 (protein: mammary luminal progenitor cells derived from MaSC-like cells of normal adult human breast tissue);
Hilton et al. 2012 (RNA: mammary luminal progenitor cells derived from MaSC-like cells of normal adult human breast tissue);
Prat et al. 2013 (RNA: mammary luminal progenitor-like cells derived from normal adult human breast);
Phillips et al. 2014 (RNA: mammary luminal progenitor cells derived from MCF10A human mammary epithelial cell line);
Saeki et al. 2021 (RNA: hormone receptor-positive luminal cells from normal adult human breasts identified by scRNA-seq – no distinction between mature and progenitor cells);Yes (protein)NACLDN4 (Claudin-4) (RNA)Bachelard-Cascales et al. 2010 (RNA: mammary luminal progenitor cells derived from MaSC-like cells of normal adult human breast tissue);
Prat et al. 2013 (RNA: mammary luminal progenitor cells derived from FACS-sorted cells of normal adult human breast);
Martin Carli et al. 2020 (RNA: mammary luminal progenitor-like cells FACS sorted from human milk);
Saeki et al. 2021 (RNA: hormone receptor-positive luminal cells from normal adult human breasts identified by scRNA-seq – no distinction between mature and progenitor cells);NoNAEPCAM (protein)Stingl et al. 1998 (protein: FAC-sorted cells luminal progenitor cells from normal adult human breast consistent with hormone receptor positive luminal progenitor phenotype);
Stingl et al. 2001 (protein: flow cytometry-sorted cells from normal adult human breast);
Bachelard-Cascales et al. 2010 (protein: mammary luminal progenitor cells derived from MaSC-like cells of normal adult human breast tissue);
Lim et al. 2010 (protein: mammary luminal progenitor cells FAC-sorted from normal adult human breasts);
Hilton et al. 2012 (protein: mammary luminal progenitor cells derived from MaSC-like cells of normal adult human breast tissue);
Shehata et al. 2012 (protein: hormone receptor negative luminal progenitor cells FAC-sorted from normal adult human breast);
Prat et al. 2013 (RNA: mammary luminal progenitor-like cells derived from normal adult human breast);
Prasad et al. 2019 (protein: mammary luminal progenitor cells FAC-sorted from normal adult human breast);
Martin Carli et al. 2020 (protein: mammary luminal progenitor cells derived from human milk); Yes (protein)NAESR1 (RNA)Lim et al. 2010 (RNA: ESR1 is expressed in a subpopulation of human mammary luminal progenitor cells);
Hilton et al. 2012 (protein, RNA: ESR1 is expressed in a subpopulation of human mammary luminal progenitor cells);NoNAITGA6 (CD49f) (protein)Lim et al. 2010 (protein: mammary luminal progenitor cells FAC-sorted from normal adult human breasts);
Hilton et al. 2012 (protein: mammary luminal progenitor cells derived from MaSC-like cells of normal adult human breast tissue; contrary to protein, luminal progenitors show low expression of ITGA6 mRNA);
Shehata et al. 2012 (protein: hormone receptor negative luminal progenitor cells FAC-sorted from normal adult human breast);
Prat et al. 2013 (protein: mammary luminal progenitor-like cells derived from normal adult human breast; contrary to protein, luminal progenitors show low expression of ITGA6 mRNA);
Prasad et al. 2019 (protein: mammary luminal progenitor cells FAC-sorted from normal adult human breast);
Martin Carli et al. 2020 (protein: mammary luminal progenitor cells isolated from human milk);Yes (protein)NAKRT18 (protein, RNA)Bachelard-Cascales et al. 2010 (protein, RNA: mammary luminal progenitor cells derived from MaSC-like cells of normal adult human breast tissue);
Hilton et al. 2012 (protein, RNA: mammary luminal progenitor cells derived from MaSC-like cells of normal adult human breast tissue);
Saeki et al. 2021 (RNA: hormone receptor-positive luminal cells from normal adult human breasts identified by scRNA-seq – no distinction between mature and progenitor cells);NoNAKRT19 (protein, RNA)Bachelard-Cascales et al. 2010 (protein: mammary luminal progenitor cells derived from MaSC-like cells of normal adult human breast tissue);
Hilton et al. 2012 (protein, RNA: mammary luminal progenitor cells derived from MaSC-like cells of normal adult human breast tissue);
Saeki et al. 2021 (RNA: hormone receptor-positive luminal cells from normal adult human breasts identified by scRNA-seq – no distinction between mature and progenitor cells);NoNAMUC1 (protein, RNA)Stingl et al. 1998 (protein: FAC-sorted cells luminal progenitor cells from normal adult human breast consistent with hormone receptor positive luminal progenitor phenotype);
Stingl et al. 2001 (protein: flow cytometry-sorted cells from normal adult human breast);
Bachelard-Cascales et al. 2010 (protein:);
Hilton et al. 2012 (protein, RNA: mammary luminal progenitor cells derived from MaSC-like cells of normal adult human breast tissue);
Prat et al. 2013 (RNA: mammary luminal progenitor-like cells derived from normal adult human breast);NoNA
EGFR protein is detectable at the surface of ~ 50% of luminal progenitor cells derived from MaSC-like cells of the normal adult human breast (Stingl et al. 2001). EGFR is detectable in luminal progenitor cells derived from MCF10A human mammary epithelial cell line but expressed at a lower level than in MaSCs and myoepithelial progenitor cells (Phillips et al. 2014). EGFR is therefore not annotated as a marker of human mammary luminal progenitor cells.
EGFR ligands EGF and AREG stimulate in vitro differentiation of MaSCs into luminal lineage, while EGFR ligand TGFA inhibits it (Pasic et al. 2011, Mukhopadhyay et al. 2013).
Expression of NOTCH4 mRNA, which is associated with MaSC phenotype (Bachelard-Cascales et al. 2010, Lim et al. 2010, Coradini et al. 2014), is downregulated in mammary luminal progenitor cells (Coradini et al. 2014).
KRT18 mRNA expression in mammary luminal progenitor cells of normal adult human breast is low compared to mature luminal epithelial cells (Prat et al. 2013). KRT8 is expressed at a low level in luminal progenitor cells and thus not annotated as a marker (Nguyen et al. 2018).
Reaction: MaSC/BiP -> hormone receptor positive mammary luminal progenitor cell
Activated by: P4 [extracellular region] | EGF [extracellular region] | AREG(101-187) [extracellular region]
Negative regulators: TGFA(40-89) [extracellular region]
Where:
  P4 = progesterone
Evidence (PubMed): 20346151, 28329676, 34079055, 24162158, 39277578, 20506111, 24936451, 33216249, 25223915, 9745711, 22580007, 21828273, 11519870, 24124521
Follows, from another pathway: Embryonic ectoderm cell produces mammary stem cell (in Developmental Lineage of Mammary Stem Cells)
Next: step 2

(2) Hormone receptor positive mammary luminal progenitor cell produces hormone receptor positive luminal epithelial cell
ESR+ luminal progenitors give rise to mature luminal cells that are also PGR+ (Hilton et al. 2012), but as PGR is an ESR1 target gene, the level of PGR expression between different mature luminal cells can vary depending on the estrogen levels, so that some mature luminal cells can be PGR+ and some may appear as PGR- (Bhat-Nakshrati et al. 2021). Colony-forming cell assays that use luminal progenitor cells isolated from normal adult human mammary glands show that luminal progenitor cells primarily form luminal epithelial colonies (Stingl et al. 2005, Raouf et al. 2008, Hilton et al. 2012). Hormone receptor positive luminal epithelial cells line the mammary ducts and their hormone receptor positivity may be important for responding to secretory signals elicited during lactation (Hilton et al. 2012, reviewed in Visvader and Stingl 2014).
EGFR ligands EGF and AREG stimulate differentiation of the luminal cell lineage (Pasic et al. 2011, Mukhopadhyay et al. 2013). Omission of EGF from the growth medium markedly reduces cloning efficiency of EPCAM+;EGFR- mammary luminal progenitor cells derived from MaSC-like cells of the normal adult human breast (Stingl et al. 2001).
Markers of hormone receptor positive mammary luminal epithelial cells are listed in the table below (in the table, "No" means that the marker is not listed for the specified cell type while "N/A" means that the specified cell type is not annoted in the cited external marker database).
Table of markers of hormone receptor-positive mammary luminal epithelial cells.Marker (protein/RNA)Literature ReferenceCellMarker database – RNA/Protein (Hu et al. 2022, no distinction between horome receptor-negative and hormone receptor-positive luminal epithelial cells)PanglaoDB – RNA (Franzén et al. 2019, no distintion made between hormone receptor positive and negative luminal epithelial cells)ANKRD30A (protein, RNA)Nguyen et al. 2018 (protein, RNA: hormone receptor-positive luminal epithelial cells of normal adult human breast);
Saeki et al. 2021 (RNA: hormone receptor-positive luminal cells from normal adult human breasts identified by scRNA-seq – no distinction between mature and progenitor cells);
Bhat-Nakshatri et al. 2021 (RNA: cells corresponding to hormone receptor positive mature luminal epithelial cells from normal adult human breasts identified by scRNA-seq);
Reed et al. 2024 (RNA: hormone receptor-positive luminal epithelial cells of normal adult human breast);Yes (protein, RNA)YesAREG (RNA)Isberg et al. 2019 (RNA: FAC-sorted cells from normal adult human breast with phenotype consistent with hormone receptor positive mature luminal cells);
Saeki et al. 2021 (RNA: hormone receptor-positive luminal cells from normal adult human breasts identified by scRNA-seq – no distinction between mature and progenitor cells);
Bhat-Nakshatri et al. 2021 (RNA: cells corresponding to hormone receptor positive mature luminal epithelial cells from normal adult human breasts identified by scRNA-seq);
Reed et al. 2024 (RNA: mature hormone receptor-positive luminal cells from normal adult human breasts);NoYes;CDH1 (RNA)Bhat-Nakshatri et al. 2021 (RNA: cells corresponding to hormone receptor positive mature luminal epithelial cells from normal adult human breasts identified by scRNA-seq);
Reed et al. 2024 (RNA: mature hormone receptor-positive luminal cells from normal adult human breasts);NoYesEPCAM (protein, RNA)Lim et al. 2010 (protein: FAC-sorted mammary luminal epithelial cells from normal adult human breast);
Prat et al. 2013 (protein, RNA: mammary luminal epithelial cells FAC-sorted from normal adult human breast);
Prasad et al. 2019 (protein: mammary luminal progenitor cells FAC-sorted from normal adult human breast);
Isberg et al. 2019 (protein: FAC-sorted cells from normal adult human breast with phenotype consistent with hormone receptor positive mature luminal cells);
Martin Carli et al. 2020 (protein: mature mammary luminal epithelial cells derived from human milk);
Bhat-Nakshatri et al. 2021 (RNA: cells corresponding to hormone receptor positive mature luminal epithelial cells from normal adult human breasts identified by scRNA-seq);
Reed et al. 2024 (RNA: mature hormone receptor-positive luminal cells from normal adult human breasts);NoNoESR1 (RNA, protein)Lim et al. 2010 (RNA: ESR1 is expressed in a subpopulation of human mammary luminal epithelial cells);
Hilton et al. 2012 (RNA, protein: ESR1 is expressed in a subpopulation of mature human luminal epithelial cells);
Twigger et al. 2015 (RNA: cells corresponding to hormone receptor positive mature luminal cells from normal adult human breasts identified by scRNA-seq);
Nguyen et al. 2018 (protein, RNA: hormone receptor-positive luminal epithelial cells from normal adult human breast);
Bhat-Nakshatri et al. 2021 (RNA: cells corresponding to hormone receptor positive mature luminal epithelial cells from normal adult human breasts identified by scRNA-seq);
Reed et al. 2024 (RNA: hormone receptor-positive mature luminal epthelial cells from normal adult human breast);NoYesFOXA1 (mRNA)Lim et al. 2010 (RNA: hormone receptor-positive mature luminal epithelial cells FAC-sorted from normal adulht human breast);
Isberg et al. 2019 (RNA: FAC-sorted cells from normal adult human breast with phenotype consistent with hormone receptor positive mature luminal cells);
Saeki et al. 2021 (RNA: hormone receptor-positive luminal cells from normal adult human breasts identified by scRNA-seq – no distinction between mature and progenitor cells);
Bhat-Nakshatri et al. 2021 (RNA: cells corresponding to hormone receptor positive mature luminal epithelial cells from normal adult human breasts identified by scRNA-seq);
Reed et al. 2024 (RNA: hormone receptor-positive mature luminal epithelial cells from normal adult human breast);NoNoKRT8 (protein, RNA)Bocker et al. 1992 (protein: immunofluorescent staining of normal adult human breast);
Stingl et al. 2001 (protein: luminal epithelial cells derived in vitro from MaSC-like cells of normal adult human breast);
Prat et al. 2013 (protein: mammary luminal epithelial cells FAC-sorted from normal adult human breast);
Nguyen et al. 2018 (RNA: hormone receptor-positive luminal epithelial cells from normal adult human breast);
Saeki et al. 2021 (RNA: hormone receptor-positive luminal cells from normal adult human breasts identified by scRNA-seq – no distinction between mature and progenitor cells);
Bhat-Nakshatri et al. 2021 (RNA: cells corresponding to hormone receptor positive mature luminal epithelial cells from normal adult human breasts identified by scRNA-seq);NoYesKRT18 (protein, RNA);Bocker et al. 1992 (protein: immunofluorescent staining of normal adult human breast);
Stingl et al. 2001 (protein: luminal epithelial cells derived in vitro from MaSC-like cells of normal adult human breast);
Prat et al. 2013 (RNA: mammary luminal epithelial cells FAC-sorted from normal adult human breast);
Saeki et al. 2021 (RNA: hormone receptor-positive luminal cells from normal adult human breasts identified by scRNA-seq – no distinction between mature and progenitor cells);
Bhat-Nakshatri et al. 2021 (RNA: cells corresponding to hormone receptor positive mature luminal epithelial cells from normal adult human breasts identified by scRNA-seq);Yes (protein)YesKRT19 (protein, RNA)Bocker et al. 1992 (protein: immunofluorescent staining of normal adult human breast);
Stingl et al. 2001 (protein: luminal epithelial cells derived in vitro from MaSC-like cells of normal adult human breast);
Prat et al. 2013 (RNA: mammary luminal epithelial cells FAC-sorted from normal adult human breast);
Saeki et al. 2021 (RNA: hormone receptor-positive luminal cells from normal adult human breasts identified by scRNA-seq – no distinction between mature and progenitor cells);
Bhat-Nakshatri et al. 2021 (RNA: cells corresponding to hormone receptor positive mature luminal epithelial cells from normal adult human breasts identified by scRNA-seq);Yes (protein)YesPGR (RNA, protein)Lim et al. 2010 (RNA: PGR is expressed in a subpopulation of human mammary luminal epithelial cells);
Hilton et al. 2012 (protein, RNA: PGR is expressed in the ESR-positive human mature luminal epithelial cells);
Twigger et al. 2015 (RNA: cells corresponding to hormone receptor positive mature luminal cells from normal adult human breasts identified by scRNA-seq);
Nguyen et al. 2018 (protein, RNA: hormone receptor-positive luminal epithelial cells from normal adult human breast);
Reed et al. 2024 (RNA: hormone receptor-positive mature luminal epthelial cells from normal adult human breast); NoYes
While luminal progenitor cells express both EPCAM and ITGA6 (CD49f) proteins on their surface, mature luminal epithelial cells express EPCAM but are negative for ITGA6 (Lim et al. 2010, Prat et al. 2013, Prasad et al. 2019, Martin Carli et al. 2020). At the mRNA level, going from luminal progenitors to mature luminal epithelial cells, the level of EPCAM mRNA is similar, but the level of ITGA6 mRNA decreases (Prat et al. 2013). KRT18 mRNA level is higher in mature luminal epithelial cells than in luminal progenitors, while the mRNA level of KRT19 is similar between the two cell types (Prat et al. 2013). Levels of KRT5 mRNA and protein decrease going from luminal progenitors to mature luminal epithelial cells, so that KRT5 protein is undetectable in the latter (Prat et al. 2013), while the level of KRT8 protein increases in mature luminal epithelial cells compared to luminal progenitors (Prat et al. 2013, Nguyen et al. 2018).
Reaction: hormone receptor positive mammary luminal progenitor cell -> luminal hormone sensing cell
Activated by: ESTG [extracellular region] | EGF [extracellular region] | AREG(101-187) [extracellular region]
Where:
  ESTG = estrogen
Evidence (PubMed): 26255679, 24162158, 38548988, 33763657, 20506111, 33216249, 30992305, 23462470, 22580007, 29795293, 1384226, 21828273, 11519870, 24124521

(3) Mammary stem cell produces hormone receptor negative luminal progenitor cell
Colony-forming assays that use mammary stem-like cells (MaSCs)/bipotent progenitor cells isolated from normal adult human mammary glands, show that MaSCs form mixed colonies which include luminal progenitor cells (Stingl et al. 2005, Raouf et al. 2008, Hilton et al. 2012). For a detailed description of MaSCs/bipotent mammary gland progenitors, please refer to the module Developmental Lineage of Mammary Stem Cells. The majority of MaSCs in normal adult human mammary glands and luminal progenitor cells derived from them do not express estrogen (ESR) or progesterone receptors (PGR) (Hilton et al. 2012). Lineage tracing studies in mouse show that ESR-negative luminal cells as well as alveolar cells are derived from SOX9-positive luminal progenitors that are also ESR-negative (Wang et al. 2017). These ESR-negative luminal progenitors might be derived from the SOX9-positive subpopulation of MaSCs that also gives rise to myoepithelial progenitors (Wang et al. 2017). The existence of similar progenitors in the human breast, that can give rise to one branch of luminal cells and to myoepithelial cells, has also been reported (Stingl et al. 1998). These cells express a lower level of MUC1 compared to more luminally committed progenitors, express EPCAM, and may show some expression of the myoepithelial progenitor marker MME (CD10) (Stingl et al. 1998). While Stingl et al. 1998 suggested these progenitors to be putative ductal progenitors (i.e. hormone receptor-positive luminal progenitors), their phenotype is better aligned with hormone receptor-negative luminal progenitors described in subsequent studies. Lineage tracing studies in mouse have shown that luminal progenitors that give rise to alveolar progenitors and subsequently milk-secreting lactocytes are negative for PGR but express the transcription factor ELF5, necessary for alveolar differentiation and milk secretion (Lee et al. 2013). PGR stimulates secretion of the cytokine TNFSF11 (also known as RANKL) from PGR-positive mature luminal epithelial cells that serve as luminal hormone-sensing cells (LHS), and RANKL stimulates expression of ELF5 in PGR-negative luminal progenitors (Lee et al. 2013). A subsequent mouse study showed that RANKL inhibits ELF5 expression at midpregnancy (Cordero et al. 2016). This suggests that RANKL may have a dual role during alveolar differentiation, being essential during early alveolar development, but serving to limit prolactin-stimulated alveolar development later in pregnancy (Cordero et al. 2016). RANKL is expressed in hormone receptor-positive mature luminal epithelial cells from human breasts (Lim et al. 2010). Normal adult human breasts also contain a subpopulation of PGR-negative and ELF5-positive luminal progenitors, also called luminal adaptive secretory progenitors (LASPs) (Lim et al. 2010, Nguyen et al. 2018, Reed et al. 2024), but based on the study by Martin Carli et al. 2020, which analyzed single cells isolated from human milk, the expression of ELF5 is not differentially increased in hormone receptor-negative luminal progenitors that give rise to the alveolar lineage.
In mouse, the existence of long-lived unipotent luminal stem cells that survive consecutive involutions and retain their identity throughout adult life was reported, and these luminal stem cells were shown to be Prdm1 (Blimp1)-positive, but to give rise to the Prdm1-negative progeny that is Elf5+Esr1-Pgr- (Elias et al. 2017).
Markers of hormone receptor negative mammary luminal progenitors are listed in the table below (in the table, "No" means that the marker is not listed for the specified cell type while "N/A" means that the specified cell type is not annoted in the cited external marker database).
Table of markers of hormone receptor-negative mammary luminal progenitor cells.Marker (protein/RNA)Literature ReferenceCellMarker database – RNA/Protein (Hu et al. 2022, no distintion made between hormone receptor positive and negative luminal progenitors)PanglaoDB – RNA (Franzén et al. 2019)ALDH1A3 (protein, RNA)Lim et al. 2010 (RNA: hormone receptor-negative luminal progenitor cells FAC-sorted from normal adult human breasts);
Shehata et al. 2012 (protein: hormone receptor negative luminal progenitor cells FAC-sorted from normal adult human breast);
Twigger et al. 2015 (RNA: cells corresponding to hormone receptor negative luminal progenitors from normal adult human breasts identified by scRNA-seq);
Isberg et al. 2019 (RNA: FAC-sorted cells from normal adult human breast with phenotype consistent with hormone receptor negative luminal progenitors);
Martin Carli et al. 2020 (RNA: hormone receptor-negative luminal progenitor cells isolated from human milk);
Saeki et al. 2021 (RNA: hormone receptor-negative luminal progenitors from normal adult human breasts identified by scRNA-seq);
Bhat-Nakshatri et al. 2021 (RNA: cells corresponding to hormone receptor negative luminal progenitors from normal adult human breasts identified by scRNA-seq);
Reed et al. 2024 (RNA: hormone receptor-negative luminal progenitor cells from normal adult human breasts);NoNACD24 (protein, RNA)Bachelard-Cascales et al. 2010 (protein: mammary luminal progenitor cells derived from MaSC-like cells of normal adult human breast tissue);
Hilton et al. 2012 (RNA: mammary luminal progenitor cells derived from MaSC-like cells of normal adult human breast tissue);
Prat et al. 2013 (RNA: mammary luminal progenitor-like cells derived from normal adult human breast);
Phillips et al. 2014 (RNA: mammary luminal progenitor cells derived from MCF10A human mammary epithelial cell line);
Martin Carli et al. 2020 (RNA: hormone receptor-negative luminal progenitor cells isolated from human milk);
Saeki et al. 2021 (RNA: hormone receptor-negative luminal progenitors from normal adult human breasts identified by scRNA-seq);
Bhat-Nakshatri et al. 2021 (RNA: cells corresponding to hormone receptor negative luminal progenitors from normal adult human breasts identified by scRNA-seq);
Yes (protein)NACLDN4 (Claudin-4) (RNA)Bachelard-Cascales et al. 2010 (RNA: mammary luminal progenitor cells derived from MaSC-like cells of normal adult human breast tissue);
Prat et al. 2013 (RNA: mammary luminal progenitor cells derived from FACS-sorted cells of normal adult human breast);
Martin Carli et al. 2020 (RNA: hormone receptor-negative luminal progenitor cells isolated from human milk);
Saeki et al. 2021 (RNA: hormone receptor-negative luminal progenitors from normal adult human breasts identified by scRNA-seq);NoNAEHF (RNA)Martin Carli et al. 2020 (RNA: hormone receptor-negative luminal progenitor cells isolated from human milk);
Bhat-Nakshatri et al. 2021 (RNA: cells corresponding to hormone receptor negative luminal progenitors from normal adult human breasts identified by scRNA-seq);NoNAELF5 (protein, RNA)Lim et al. 2010 (RNA: hormone receptor-negative luminal progenitor cells FAC-sorted from normal adult human breast);
Twigger et al. 2015 (RNA: cells corresponding to hormone receptor negative luminal progenitors from normal adult human breasts identified by scRNA-seq);
Nguyen et al. 2018 (protein, RNA: hormone receptor-negative luminal progenitor cells from normal adult human breasts);
Isberg et al. 2019 (RNA: FAC-sorted cells from normal adult human breast with phenotype consistent with hormone receptor negative luminal progenitors);
Saeki et al. 2021 (RNA: hormone receptor-negative luminal progenitors from normal adult human breasts identified by scRNA-seq);
Bhat-Nakshatri et al. 2021 (RNA: cells corresponding to hormone receptor negative luminal progenitors from normal adult human breasts identified by scRNA-seq);
Reed et al. 2024 (RNA:hormone receptor-negative luminal progenitor cells from normal adult human breasts);NoNAEPCAM (protein, RNA)Stingl et al. 1998 (protein: FAC-sorted cells luminal progenitor cells from normal adult human breast consistent with hormone receptor negative luminal progenitor phenotype);
Stingl et al. 2001 (protein: flow cytometry-sorted cells from normal adult human breast);
Bachelard-Cascales et al. 2010 (protein: mammary luminal progenitor cells derived from MaSC-like cells of normal adult human breast tissue);
Lim et al. 2010 (protein: mammary luminal progenitor cells FAC-sorted from normal adult human breasts);
Hilton et al. 2012 (protein: mammary luminal progenitor cells derived from MaSC-like cells of normal adult human breast tissue);
Shehata et al. 2012 (protein: hormone receptor negative luminal progenitor cells FAC-sorted from normal adult human breast);
Prat et al. 2013 (RNA: mammary luminal progenitor-like cells derived from normal adult human breast);
Prasad et al. 2019 (protein: mammary luminal progenitor cells FAC-sorted from normal adult human breast);
Isberg et al. 2019 (protein: FAC-sorted cells from normal adult human breast with phenotype consistent with hormone receptor negative luminal progenitors);
Martin Carli et al. 2020 (protein, RNA: mammary luminal progenitor cells derived from human milk);
Saeki et al. 2021 (RNA: hormone receptor-negative luminal progenitors from normal adult human breasts identified by scRNA-seq);
Bhat-Nakshatri et al. 2021 (RNA: cells corresponding to hormone receptor negative luminal progenitors from normal adult human breasts identified by scRNA-seq);
Reed et al. 2024 (RNA: hormone receptor-negative luminal progenitor cells from normal adult human breasts);Yes (protein)NAITGA6 (CD49f) (protein)Lim et al. 2010 (protein: mammary luminal progenitor cells FAC-sorted from normal adult human breasts);
Hilton et al. 2012 (protein: mammary luminal progenitor cells derived from MaSC-like cells of normal adult human breast tissue; contrary to protein, luminal progenitors show low expression of ITGA6 mRNA);
Shehata et al. 2012 (protein: hormone receptor negative luminal progenitor cells FAC-sorted from normal adult human breast);
Prat et al. 2013 (protein: mammary luminal progenitor-like cells derived from normal adult human breast; contrary to protein, luminal progenitors show low expression of ITGA6 mRNA);
Prasad et al. 2019 (protein: mammary luminal progenitor cells FAC-sorted from normal adult human breast);
Martin Carli et al. 2020 (protein, RNA: hormone receptor negative luminal progenitor cells isolated from human milk);Yes (protein)NAKIT (RNA, protein)Lim et al. 2010 (protein, RNA: hormone receptor-negative luminal progenitor cells FAC-sorted from normal adult human breast);
Twigger et al. 2015 (RNA: cells corresponding to hormone receptor negative luminal progenitors from normal adult human breasts identified by scRNA-seq);
Nguyen et al. 2018 (protein, RNA: hormone receptor-negative luminal progenitor cells from normal adult human breasts);
Isberg et al. 2019 (protein, RNA: FAC-sorted cells from normal adult human breast with phenotype consistent with hormone receptor negative luminal progenitors);
Saeki et al. 2021 (RNA: hormone receptor-negative luminal progenitors from normal adult human breasts identified by scRNA-seq);
Bhat-Nakshatri et al. 2021 (RNA: cells corresponding to hormone receptor negative luminal progenitors from normal adult human breasts identified by scRNA-seq);
Reed et al. 2024 (RNA: hormone receptor-negative luminal progenitor cells from normal adult human breasts);Yes (protein, RNA)NAKRT18 (protein, RNA)Bachelard-Cascales et al. 2010 (protein, RNA: mammary luminal progenitor cells derived from MaSC-like cells of normal adult human breast tissue);
Hilton et al. 2012 (protein, RNA: mammary luminal progenitor cells derived from MaSC-like cells of normal adult human breast tissue);
Martin Carli et al. 2020 (RNA: hormone receptor-negative luminal progenitor cells isolated from human milk);
Saeki et al. 2021 (RNA: hormone receptor-negative luminal progenitors from normal adult human breasts identified by scRNA-seq);
Bhat-Nakshatri et al. 2021 (RNA: cells corresponding to hormone receptor negative luminal progenitors from normal adult human breasts identified by scRNA-seq);NoNAKRT19 (protein, RNA)Bachelard-Cascales et al. 2010 (protein: mammary luminal progenitor cells derived from MaSC-like cells of normal adult human breast tissue);
Hilton et al. 2012 (protein, RNA: mammary luminal progenitor cells derived from MaSC-like cells of normal adult human breast tissue);
Martin Carli et al. 2020 (RNA: hormone receptor-negative luminal progenitor cells isolated from human milk);
Saeki et al. 2021 (RNA: hormone receptor-negative luminal progenitors from normal adult human breasts identified by scRNA-seq);
Bhat-Nakshatri et al. 2021 (RNA: cells corresponding to hormone receptor negative luminal progenitors from normal adult human breasts identified by scRNA-seq);NoNAMUC1 (protein, RNA)Stingl et al. 1998 (protein: FAC-sorted cells luminal progenitor cells from normal adult human breast consistent with hormone receptor negative luminal progenitor phenotype; MUC1 expression in these cells tends to be low);
Stingl et al. 2001 (protein: flow cytometry-sorted cells from normal adult human breast);
Bachelard-Cascales et al. 2010 (protein: mammary luminal progenitor cells derived from MaSC-like cells of normal adult human breast tissue);
Hilton et al. 2012 (protein, RNA: mammary luminal progenitor cells derived from MaSC-like cells of normal adult human breast tissue);
Prat et al. 2013 (RNA: mammary luminal progenitor-like cells derived from normal adult human breast);
Bhat-Nakshatri et al. 2021 (RNA: cells corresponding to hormone receptor negative luminal progenitors from normal adult human breasts identified by scRNA-seq);NoNASLPI (protein, RNA)Twigger et al. 2015 (RNA: cells corresponding to hormone receptor negative luminal progenitors from normal adult human breasts identified by scRNA-seq);
Nguyen et al. 2018 (protein, RNA: hormone receptor-negative luminal progenitor cells from normal adult human breast);
Saeki et al. 2021 (RNA: hormone receptor-negative luminal progenitors from normal adult human breasts identified by scRNA-seq);
Bhat-Nakshatri et al. 2021 (RNA: cells corresponding to hormone receptor negative luminal progenitors from normal adult human breasts identified by scRNA-seq);
Reed et al. 2024 (RNA: hormone receptor-negative luminal progenitor cells from normal adult human breast);Yes (RNA)NA
EGFR protein is detectable at the surface of ~ 50% of luminal progenitor cells derived from MaSC-like cell of the normal adult human breast (Stingl et al. 2001). EGFR is detectable in luminal progenitor cells derived from MCF10A human mammary epithelial cell line but expressed at a lower level than in MaSCs and myoepithelial progenitor cells (Phillips et al. 2014). EGFR is therefore not annotated as a marker of human mammary luminal progenitor cells.
EGFR ligands EGF and AREG stimulate in vitro differentiation of MaSCs into luminal lineage, while EGFR ligand TGFA inhibits it (Pasic et al. 2011, Mukhopadhyay et al. 2013).
Expression of NOTCH4 mRNA, which is associated with MaSC phenotype (Bachelard-Cascales et al. 2010, Lim et al. 2010, Coradini et al. 2014), is downregulated in mammary luminal progenitor cells (Coradini et al. 2014).
KRT18 mRNA expression in mammary luminal progenitor cells of normal adult human breast is low compared to mature luminal epithelial cells (Prat et al. 2013). KRT8 is expressed at a low level in luminal progenitor cells and thus not annotated as a marker (Nguyen et al. 2018).
Reaction: MaSC/BiP -> luminal adaptive secretory precursor cell
Activated by: EGF [extracellular region] | AREG(101-187) [extracellular region] | luminal hormone sensing cell
Negative regulators: TGFA(40-89) [extracellular region]
Evidence (PubMed): 20346151, 28329676, 34079055, 24162158, 38548988, 33763657, 20506111, 24936451, 33216249, 30992305, 25223915, 9745711, 23462470, 22580007, 29795293, 21828273, 11519870, 24124521, 29158490
Follows, from another pathway: Embryonic ectoderm cell produces mammary stem cell (in Developmental Lineage of Mammary Stem Cells)
Leads on, in another pathway, to: Mammary hormone receptor negative luminal progenitor cell produces alveolar progenitor cell (in Developmental Lineage of Mammary Gland Alveolar Cells)

Members (3): AREG, EGF, TGFA